Taurochenodeoxycholic Acid
Cavia porcellus, Comparative Toxicogenomics Database, MeSH D013655

Interactions in context:
- Glyburide inhibits the reaction [[Taurochenodeoxycholic Acid binds to and results in increased activity of GPBAR1 protein] which results in decreased transport of Calcium] (PMID 20624794)
- KT 5720 inhibits the reaction [[Taurochenodeoxycholic Acid binds to and results in increased activity of GPBAR1 protein] which results in decreased transport of Calcium] (PMID 20624794)
- Taurochenodeoxycholic Acid binds to and results in increased activity of GPBAR1 protein (PMID 20624794)
- [Taurochenodeoxycholic Acid binds to and results in increased activity of GPBAR1 protein] which results in decreased transport of Calcium (PMID 20624794)
